EC 7.2.4.5: glutaconyl-CoA decarboxylase

Other names: 4-carboxybut-2-enoyl-CoA carboxy-lyase; glutaconyl coenzyme A decarboxylase; pent-2-enoyl-CoA carboxy-lyase
Class: Translocases (EC 7.-.-.-) > Catalysing the translocation of inorganic cations (EC 7.2.-.-) > Linked to decarboxylation (EC 7.2.4.-)
Reaction catalysed:
- (2E)-glutaconyl-CoA + Na(+)(in) + H(+) = (2E)-butenoyl-CoA + Na(+)(out) + CO2
Rhea reactions: (2E)-glutaconyl-CoA + Na(+)(in) + H(+) = (2E)-butenoyl-CoA + Na(+)(out) + CO2 (RHEA:23972)
Comments:
- The enzyme from the bacterium Acidaminococcus fermentans is a biotinyl-protein, requires Na(+), and acts as a sodium pump.
- Prior to the Na(+)-dependent decarboxylation, the carboxylate is transferred to biotin in a Na(+)-independent manner.
- The conserved lysine, to which biotin forms an amide bond, is located 34 amino acids before the C-terminus, flanked on both sides by two methionine residues, which are conserved in every biotin-dependent enzyme.
- Formerly EC 4.1.1.70.
Cofactors recorded on its proteins: biotin (1)
Pathways recorded on its proteins:
- Amino-acid degradation; L-glutamate degradation via hydroxyglutarate pathway; crotonoyl-CoA from L-glutamate (4)

Swiss-Prot proteins (4 in 1 organisms):
- Acidaminococcus fermentans (strain ATCC 25085 / DSM 20731 / CCUG 9996 / CIP 106432 / VR4): gcdA (Q06700), gcdB (Q9ZAA6), gcdC (Q9ZAA7), gcdD (Q9ZAA8)
